Deuterium Metabolic Imaging – Back to the Future
Deuterium Metabolic Imaging – Back to the Future. Henk M. De Feyter, et al. J Magn Reson. ;326:106932-106932. PMC8083995, F5

Deuterium label flow through glycolysis and the TCA cycle. Using [6,60 −2H2]-glucose as metabolic substrate results in 2H label transfer, via the glycolytic pathway, to the methyl groups of pyruvate, lactate and acetyl-CoA. Several glycolytic conversion and exchange reactions (see text for details) lead to loss of 2H label to the large, non-specific water pool, resulting in a non-stoichiometric relation between 2H-labeled substrate and product (i.e., 0 < x < 2). Following entry into the TCA cycle additional 2H label loss occurs after which the 2H label ends up in the H4/40 position of glutamate and glutamine and the H2/H20 position of GABA (0 < y < x). Continuing down the TCA cycle will lead to complete 2H label loss (see also ). The substrate [2H3]-acetate enters the metabolic pathways at the level of acetyl-CoA, thus bypassing glycolysis and the associated 2H label losses. Note that the amount of 2H label, y, in downstream products is generally not the same when using [6,60 −2H2]-glucose or [2H3]-acetate as substrate.
